# ANXA2, annexin A2 (Macaca mulatta)

Lipid-related gene in the LIPID MAPS Proteome Database (LMP013790). Gene ID 706240. UniProt F7H0C7.

Alternate names: annexin A2;
Map Location: chromosome:7
Similarity: Belongs to the annexin family.
Similarity: Contains 4 annexin repeats.
Similarity: Contains annexin repeats.
GO function: calcium ion binding (IEA); calcium-dependent phospholipid binding (IEA); phosphatidylinositol-4,5-bisphosphate binding (IEA); phospholipase A2 inhibitor activity (IEA); poly(A) RNA binding (IEA)
GO process: angiogenesis (IEA); membrane budding (IEA); membrane raft assembly (IEA); osteoclast development (IEA); positive regulation of vesicle fusion (IEA); protein heterotetramerization (IEA)
GO component: cell surface (IEA); extracellular space (IEA); extracellular vesicular exosome (IEA); late endosome membrane (IEA); lipid particle (IEA); lysosomal membrane (IEA); membrane raft (IEA); midbody (IEA); nucleus (IEA); plasma membrane (IEA)
Domains: Annexin; Annexin repeat, conserved site; Annexin, type II; Annexin_repeat